Gremubamab (USAN)
KEGG drug D11466

[Properties]
- Formula: C8848H13708N2390O2805S62
- Exact mass: 200306.6163
- Mol weight: 200430.00
- Type: Peptide Monoclonal antibody
- Sequence: (Heavy chain) EVQLLESGGG LVQPGGSLRL SCAASGFTFS SYAMNWVRQA PGKGLEWVSA ITMSGITAYY TDDVKGRFTI SRDNSKNTLY LQMNSLRAED TAVYYCAKEE FLPGTHYYYG MDVWGQGTTV TVSSASTKGP SVFPLAPSSK STSGGTAALG CLVKDYFPEP VTVSWNSGAL TSGVHTFPAV LQSSGLYSLS SVVTVPSSSL GTQTYICNVN HKPSNTKVDK RVEPKSCGGG GSGGGGSQVQ LQESGPGLVK PSETLSLTCT VSGGSISPYY WTWIRQPPGK CLELIGYIHS SGYTDYNPSL KSRVTISGDT SKKQFSLKLS SVTAADTAVY YCARADWDRL RALDIWGQGT MVTVSSGGGG SGGGGSGGGG SGGGGSDIQL TQSPSSLSAS VGDRVTITCR ASQSIRSHLN WYQQKPGKAP KLLIYGASNL QSGVPSRFSG SGSGTDFTLT ISSLQPEDFA TYYCQQSTGA WNWFGCGTKV EIKGGGGSGG GGSDKTHTCP PCPAPELLGG PSVFLFPPKP KDTLMISRTP EVTCVVVDVS HEDPEVKFNW YVDGVEVHNA KTKPREEQYN STYRVVSVLT VLHQDWLNGK EYKCKVSNKA LPAPIEKTIS KAKGQPREPQ VYTLPPSREE MTKNQVSLTC LVKGFYPSDI AVEWESNGQP ENNYKTTPPV LDSDGSFFLY SKLTVDKSRW QQGNVFSCSV MHEALHNHYT QKSLSLSPGK (Light chain) AIQMTQSPSS LSASVGDRVT ITCRASQGIR NDLGWYQQKP GKAPKLLIYS ASTLQSGVPS RFSGSGSGTD FTLTISSLQP EDFATYYCLQ DYNYPWTFGQ GTKVEIKRTV AAPSVFIFPP SDEQLKSGTA SVVCLLNNFY PREAKVQWKV DNALQSGNSQ ESVTEQDSKD STYSLSSTLT LSKADYEKHK VYACEVTHQG LSSPVTKSFN RGEC (Disulfide bridge: H22-H96, H151-H207, H227-L214, H259-H332, H281-H476, H399-H464, H499-H'499, H502-H'502, H534-H594, H640-H698, H'22-H'96, H'151-H'207, H'259-H'332, H'281-H'476, H'399-H'464, H'534-H'594, H'640-H'698, L23-L88, L134-L194, L'23-L'88, L'134-L'194)

[Efficacy]
- Antibacterial

[Comment]
- Treatment of nosocomial pneumonia caused by Pseudomonoas aeruginosa

[Cross-references]
- CAS: 1800381-36-5
- PubChem: 384585442
